Regulon: TreR regulon
Species: Pseudomonas fluorescens Pf-5
Database: RegPrecise 3
Biological process: Trehalose utilization
Effector: Trehalose-6-phosphate
Regulator family: GntR/Others
Regulator locus tag: PFL_4935
Regulog: TreR - Pseudomonadaceae
Regulator type: Transcription factor
Regulation mode: repressor
Size: 3 genes in 2 operons
Method: comparative genomics reconstruction; positions are relative to the first gene's start codon

Regulated operons:
- treP-treA. Sites: AACTCGTCTGTACGAGTT at -97 (score 5.1); AACTCGTACAGACGAGTA at -71 (score 4.7). Genes: treP (PFL_4934): Trehalose-specific PTS system, EIIABC component (EC 2.7.1.69); treA (PFL_4933): Trehalose-6-phosphate hydrolase (EC 3.2.1.93).
- treR. Sites: TACTCGTCTGTACGAGTT at -176 (score 4.7); AACTCGTACAGACGAGTT at -150 (score 5.1). Genes: treR (PFL_4935): Trehalose utilization transcriptional regulator TreR, GntR family.
